Reaction: H2O + Glucose 1-phosphate <-> Phosphate + Glucose (SABIO-RK)
MetaNetX Reaction: MNXR153677

Homo sapiens: alkaline phosphatase (EC 3.1.3.1). Source: Partial purification and some properties of human liver alkaline phosphatase (PMID 945751).
  Glucose 1-phosphate + H2O => Glucose + Phosphate; tissue liver; pH 10, 37 °C; Km(Glucose 1-phosphate) 0.0017 M, specific enz. activity 0.0003733 mol s^-1 g^-1
  Glucose 1-phosphate + H2O => Glucose + Phosphate; tissue liver; pH 8.5, 37 °C; Km(Glucose 1-phosphate) 5e-05 M, specific enz. activity 0.0001133 mol s^-1 g^-1
Homo sapiens: alkaline phosphatase (EC 3.1.3.1), ALPI (P09923). Source: Partial purification of human intestinal alkaline phosphatase with affinity chromotography. Some properties and interaction of concanavalin A with alkaline phosphatase (PMID 823966).
  H2O + Glucose 1-phosphate => Phosphate + Glucose; tissue intestine; pH 8.5, 37 °C; Vmax 1.467e-05 mol s^-1 g^-1, Km(Glucose 1-phosphate) 4.47e-05 M
  H2O + Glucose 1-phosphate => Phosphate + Glucose; tissue intestine; pH 10, 37 °C; Km(Glucose 1-phosphate) 0.0012 M, Vmax 4.933e-05 mol s^-1 g^-1
Homo sapiens: N-acylneuraminate-9-phosphatase (EC 3.1.3.29), NANP (Q8TBE9). Source: Identification of the sequence encoding N-acetylneuraminate-9-phosphate phosphatase (PMID 16237198).
  Glucose 1-phosphate + H2O => Glucose + Phosphate
  values for wildtype polyHis tagged, pH 7.4, 37.0 °C: kcat/Km(Glucose 1-phosphate) 2 M^-1 s^-1
Lactococcus lactis subsp. lactis: sugar-phosphatase (EC 3.1.3.23). Source: Purification and characterization of a small membrane-associated sugar phosphate phosphatase that is allosterically activated by HPr(Ser(P)) of the phosphotransferase system in Lactococcus lactis (PMID 7622485).
  Glucose 1-phosphate + H2O => Glucose + Phosphate
  Glucose 1-phosphate + H2O => Glucose + Phosphate; activated by HPr S46A
  H2O + Glucose 1-phosphate => Glucose + Phosphate; activated by HPr S46D